L-threonine degradation via oxydo-reductase pathway in Escherichia coli O8 (strain IAI1)

Class: Amino-acid degradation

Sub-pathway: glycine from L-threonine
Step 1 of 2: L-threonine 3-dehydrogenase, gene tdh (ECIAI1_3789), UniProt B7M4A3, EC 1.1.1.103
  L-threonine + NAD(+) = (2S)-2-amino-3-oxobutanoate + NADH + H(+) [RHEA:13161]
  Cofactors: Zn(2+)
  Location: Cytoplasm
  Function: Catalyzes the NAD(+)-dependent oxidation of L-threonine to 2-amino-3-ketobutyrate.
  Evidence for the pathway: by sequence model
